Curated chemical-gene interactions, Comparative Toxicogenomics Database
Organism: Mus musculus

Interactions in context:
- the compound binds to [ITGA5 protein binds to ITGB3 protein] (PMID 20694579)

Compound: technetium 99m (HYNIC-3PRGD(2))(tricine)(TPPTS) (MeSH C561921)
